EC 3.6.4.10: non-chaperonin molecular chaperone ATPase (BRENDA) (part 3 of 6)

Sugimoto, S.; Yoshida, H.; Mizunoe, Y.; Tsuruno, K.; Nakayama, J.; Sonomoto, K. Structural and functional conversion of molecular chaperone ClpB from the gram-positive halophilic lactic acid bacterium Tetragenococcus halophilus mediated by ATP and stress (2006), J. Bacteriol., 188, 8070-8078.
Organisms: Tetragenococcus halophilus
Protein: isoform ClpB
Natural substrates and products: enzyme forms dimers and monomers to function as a holding chaperone under stress conditions, whereas it forms a hexamer ring to function as a chaperone in cooperation with KJE and ATP under poststress conditions
Substrates and products: the hexameric, nonstress form of ClpB reactivates heat-aggregated proteins dependent on the DnaK system and ATP. The mixture of dimer and monomer, which is formed under stress conditions, protects substrate proteins from thermal inacivation and aggregation
Subunits: dimer (and monomer, under stress conditions such as temperature above 45°C, or more than 1 M KCl, electron microscopy); hexamer (in presence of ATP, under nonstress conditions, electron microscopy); monomer (and dimer, under stress conditions such as temperature above 45°C, or more than 1 M KCl, electron microscopy)
Cloning: expression in Escherichia coli
Purification: recombinant protein

McLaughlin, S.H.; Sobott, F.; Yao, Z.P.; Zhang, W.; Nielsen, P.R.; Grossmann, J.G.; Laue, E.D.; Robinson, C.V.; Jackson, S.E. The co-chaperone p23 arrests the Hsp90 ATPase cycle to trap client proteins (2006), J. Mol. Biol., 356, 746-758.
Organisms: Homo sapiens
Protein: isoform Hsp90
Inhibitors (-): p23 protein (cochaperone, interacts with Hsp90 in both the absence and presence of nucleotide, with a higher affinity in presence of the ATP analogue 5'-adenylyl-beta,gamma-imidodiphosphate. Mixed inhibition, one p23 binds to each subunit of the Hsp90 dimer. Complex formation between Hsp90 and p23 increases the apparent affinity of Hsp90 for 5'-adenylyl-beta,gamma-imidodiphosphate and completely inhibits the ATPase activity)

Schaupp, A.; Marcinowski, M.; Grimminger, V.; Boesl, B.; Walter, S. Processing of proteins by the molecular chaperone Hsp104 (2007), J. Mol. Biol., 370, 674-686.
Organisms: Saccharomyces cerevisiae
Protein: isoform Hsp104
Substrates and products: Hsp104 actively unfolds its substrates during processing
Activators (+): ATP (ATP binding to nucleotide-binding domain 1 serves as a central regulatory switch for the chaperone, it triggers binding of polypeptides and stimulates ATP hydrolysis in the C-terminal nucleotide-binding domain 2 by more than 2 orders of magnitude)
Variants: E285Q (impaired hydrolysis of ATP at nucleotide-binding domain 1); E285Q/E687Q (impaired hydrolysis of ATP at nucleotide-binding domains 1 and 2); E687Q (impaired hydrolysis of ATP at nucleotide-binding domain 2); K218T (impaired binding and hydrolysis of ATP at nucleotide-binding domain 1); K620T (impaired binding and hydrolysis of ATP at nucleotide-binding domain 2)

Lee, S.; Choi, J.M.; Tsai, F.T. Visualizing the ATPase cycle in a protein disaggregating machine: structural basis for substrate binding by ClpB (2007), Mol. Cell, 25, 261-271.
Organisms: Thermus thermophilus
Protein: isoform ClpB
Reaction and mechanism: ATP + H2O = ADP + phosphate (ClpB captures substrates on the upper surface of the AAA-1 ring before threading them through the ClpB hexamer in an ATP hydrolysis-driven step)
Variants: E271A/E668A (trap mutant, electron cryomicroscopy reconstruction)
Crystal structure: electron cryomicroscopy reconstruction of ATP-activated trap mutant E271A/E668A, along with native ClpB, in complex with ADP or 5'-adenylyl-beta,gamma-imidodiphosphate, or nucleotide-free. Motif 2 of the ClpB domain M is positioned between the D1-large domains of neighboring subunits and could facilitate a concerted, ATP-driven conformational change in the AAA-1 ring. ATP is essential for high-affinity substrate binding to ClpB and cannot be substituted by 5'-adenylyl-beta,gamma-imidodiphosphate
Cloning: expression in Escherichia coli

Doyle, S.M.; Shorter, J.; Zolkiewski, M.; Hoskins, J.R.; Lindquist, S.; Wickner, S. Asymmetric deceleration of ClpB or Hsp104 ATPase activity unleashes protein-remodeling activity (2007), Nat. Struct. Mol. Biol., 14, 114-122.
Organisms: Escherichia coli, Saccharomyces cerevisiae
Protein: isoform ClpB [Escherichia coli]; isoform Hsp104 [Saccharomyces cerevisiae]
Substrates and products: Hsp104 can unfold native protein structures such as green fluorescence protein fused to amino acid residues 1-70 of RepA if ATP and ATP-gammaS are present. No cochaperones are required [Escherichia coli, Saccharomyces cerevisiae]
Activators (+): ATP (in 1:1 mixture with ATP-gammaS, greatly stimulates protein remodeling) [Escherichia coli, Saccharomyces cerevisiae]; ATP-gammaS (in 1:1 mixture with ATP, greatly stimulates protein remodeling) [Escherichia coli, Saccharomyces cerevisiae]

Colombo, G.; Morra, G.; Meli, M.; Verkhivker, G. Understanding ligand-based modulation of the Hsp90 molecular chaperone dynamics at atomic resolution (2008), Proc. Natl. Acad. Sci. USA, 105, 7976-7981.
Organisms: Homo sapiens
Protein: isoform Hsp90
Crystal structure: atomic resolution analysis of the Hsp90 N-terminal domain binding energy landscape by simulating protein dynamics with binding partners such as ATP, ADP, shepherdin. The activity of the molecular chaperone may be linked to local folding-unfolding transitions and conformational switching of the active site lid upon binding and differences in the underlying protein dynamics as a function of the binding partner

Saji, H.; Iizuka, R.; Yoshida, T.; Abe, T.; Kidokoro, S.; Ishii, N.; Yohda, M. Role of the IXI/V motif in oligomer assembly and function of StHsp14.0, a small heat shock protein from the acidothermophilic archaeon, Sulfolobus tokodaii strain 7 (2008), Proteins, 71, 771-782.
Organisms: Sulfurisphaera tokodaii, Sulfurisphaera tokodaii 7
Substrates and products: Hsp14.0 exists as a spherical 24-meric oligomer showing molecular chaperone activity, e.g. to protect thermophilic 3-isopropylmalate dehydrogenase from thermal aggregation at 87°C, while Hsp19.7 of Sulfolobus tokodaii forms a filamentous structure in vivo consisting of spherical particles and lacks molecular chaperone activity [Sulfurisphaera tokodaii, Sulfurisphaera tokodaii 7]
Variants: construction of C-terminal truncation and amino acid replacements in the IXI/V motif leading to loss of chaperone activity of all mutants at 83°C in contrast to the wild-type enzyme, both wild type and StHsp14.0WKW exhibit almost no significant change in secondary structure at high temperatures of 85°C and 50°C. Construction of an N-terminal truncation mutants of StHsp14.0, which form stable oligomeric complexes similar to that of the wild type, but exhibits reduced chaperone activity for the protection of thermophilic IPMDH from thermal aggregation [Sulfurisphaera tokodaii]
Subunits: primary enzyme structures and temperature-dependent oligomeric structural changes of Hsp14.0, Hsp14.0 exists as a spherical 24-meric oligomer, while Hsp19.7 of Sulfolobus tokodaii forms a filamentous structure in vivo consisting of spherical particles. Role of the IXI/V motif in oligomer assembly and function of StHsp14.0, overview [Sulfurisphaera tokodaii]
Thermal stability: both wild type and StHsp14.0WKW exhibit almost no significant change in secondary structure at high temperatures, 85°C and 50°C [Sulfurisphaera tokodaii]; 50 °C (wild-type Hsp14.0 exhibits only slight dissociation of the oligomers at 50°C) [Sulfurisphaera tokodaii]
Cloning: expression of wild-type and mutant enzymes in Escherichia coli strain BL21(DE3), subcloning in Escherichia coli strain DH5alpha [Sulfurisphaera tokodaii]
Purification: recombinant wild-type and mutant enzymes by gel filtration [Sulfurisphaera tokodaii]
Names used: Hsp14.0 [Sulfurisphaera tokodaii]; Hsp19.7 [Sulfurisphaera tokodaii]

Needham, P.G.; Masison, D.C. Prion-impairing mutations in Hsp70 chaperone Ssa1: effects on ATPase and chaperone activities (2008), Arch. Biochem. Biophys., 478, 167-174.
Organisms: Saccharomyces cerevisiae
Substrates and products: ATP + H2O -> ADP + phosphate
kcat: ATPase activities are stimulated by unfolded carboxy-methyl lactalbumin and the hydrophobic peptide A7 (stimulation factor 1.2-3.9); 0.00062 s-1 for ATP (mutant A17V); 0.00073 s-1 for ATP (mutant R34K); 0.00078 s-1 for ATP (wild type); 0.0073 s-1 for ATP (mutant L483W)
Variants: A17V (nucleotide-binding domain mutant); L483W (substrate-binding domain mutant); R34K (nucleotide-binding domain mutant)
Names used: Hsp70 chaperone Ssa1

Watanabe, Y.H.; Nakazaki, Y.; Suno, R.; Yoshida, M. Stability of the two wings of the coiled-coil domain of ClpB chaperone is critical for its disaggregation activity (2009), Biochem. J., 421, 71-77.
Organisms: Thermus thermophilus
Substrates and products: ATP + H2O -> ADP + phosphate
Variants: I403A/L406A/L413A/L420A/L432A/I439A/I446A/L449A (residues of hydrophobic interactions); I403A/L406A/L413A/L420A/L432A/I439A/I446A/L449A/I459A/L463A/L470A/V473A/I477A/L492A/L497A/L500A/L507A/L511A (residues of hydrophobic interactions); I459A/L463A/L470A/V473A/I477A/L492A/L497A/L500A/L507A/L511A (residues of hydrophobic interactions); L406A/L413A/L420A/L432A/I439A/I446A (residues of hydrophobic interactions); L406A/L413A/L420A/L432A/I439A/I446A/L463A/L470A/I477A/L492A/L500A/L507A (residues of hydrophobic interactions); L413A/L420A/L432A/I439A (residues of hydrophobic interactions); L413A/L420A/L432A/I439A/L470A/I477A/L492A/L500A (residues of hydrophobic interactions); L463A/L470A/I477A/L492A/L500A/L507A (residues of hydrophobic interactions); L470A/I477A/L492A/L500A (residues of hydrophobic interactions); mutant proteins show altered ATPase activities
Subunits: homohexamer
Names used: ClpB chaperone

Sugimoto, S.; Saruwatari, K.; Higashi, C.; Tsuruno, K.; Matsumoto, S.; Nakayama, J.; Sonomoto, K. In vivo and in vitro complementation study comparing the function of DnaK chaperone systems from halophilic lactic acid bacterium Tetragenococcus halophilus and Escherichia coli (2008), Biosci. Biotechnol. Biochem., 72, 811-822.
Organisms: Escherichia coli, Tetragenococcus halophilus, Tetragenococcus halophilus JCM 5888
Protein: dnaK (Q93R27) [Tetragenococcus halophilus, Tetragenococcus halophilus JCM 5888]
Substrates and products: ATP + H2O -> ADP + phosphate [Escherichia coli, Tetragenococcus halophilus, Tetragenococcus halophilus JCM 5888]
kcat: ATPase activity is enhanced by co-chaperones DnaJ and GrpE, more than 12fold stimulation is observed in the presence of each of these co-chaperones [Escherichia coli]; ATPase activity is not stimulated by co-chaperones DnaJ and GrpE [Tetragenococcus halophilus]; 0.00033 s-1 for ATP (at 20°C) [Tetragenococcus halophilus]; 0.0005 s-1 for ATP (at 20°C) [Escherichia coli]; 0.0037 s-1 for ATP (at 50°C) [Tetragenococcus halophilus]; 0.012 s-1 for ATP (at 50°C) [Escherichia coli, Tetragenococcus halophilus]
Names used: DnaK chaperone [Escherichia coli, Tetragenococcus halophilus]

Polier, S.; Dragovic, Z.; Hartl, F.U.; Bracher, A. Structural basis for the cooperation of Hsp70 and Hsp110 chaperones in protein folding (2008), Cell, 133, 1068-1079.
Organisms: Saccharomyces cerevisiae
Crystal structure: nucleotide-binding domain of Hsp70 in complex with Hsp110 (nucleotide exchange factor Sse1p)
Names used: Hsp70

Graf, C.; Stankiewicz, M.; Kramer, G.; Mayer, M.P. Spatially and kinetically resolved changes in the conformational dynamics of the Hsp90 chaperone machine (2009), EMBO J., 28, 602-613.
Organisms: Escherichia coli
Substrates and products: ATP + H2O -> ADP + phosphate
KM: 0.25 mM for ATP (at 30°C)
kcat: 0.011 s-1 for ATP (at 30°C)
Variants: E12C (C for fluorescent labelling); E12C/C-terminal truncation (containing residue 1-496, monomeric); E12C/E34A (mutant hydrolyses ATP about 10-times more slowly than wild-type protein, C for fluorescent labelling); E34A (mutant hydrolyses ATP about 10-times more slowly than wild-type protein)
Subunits: homodimer
Names used: chaperone hsp90; HtpG

Karradt, A.; Sobanski, J.; Mattow, J.; Lockau, W.; Baier, K. NblA, a key protein of phycobilisome degradation, interacts with ClpC, a HSP100 chaperone partner of a cyanobacterial Clp protease (2008), J. Biol. Chem., 283, 32394-32403.
Organisms: Nostoc sp. PCC 7120 = FACHB-418
Protein: Q8YST5
Subunits: ClpC: about 90 kDa, GST-tagged ClpC: about 116 kDa, SDS-PAGE
Names used: ClpC chaperone

Werbeck, N.D.; Schlee, S.; Reinstein, J. Coupling and dynamics of subunits in the hexameric AAA+ chaperone ClpB (2008), J. Mol. Biol., 378, 178-190.
Organisms: Thermus thermophilus
Substrates and products: ATP + H2O -> ADP + phosphate
Variants: E271A/E668A (Walker B mutant); K204Q (Walker A mutant); K204Q/K601Q (Walker A mutant); K601Q (Walker A mutant); S783C (C used to label specifically by thiol-reactive dyes)
Subunits: homohexamer
Names used: chaperone ClpB

Onuoha, S.C.; Coulstock, E.T.; Grossmann, J.G.; Jackson, S.E. Structural studies on the co-chaperone Hop and its complexes with Hsp90 (2008), J. Mol. Biol., 379, 732-744.
Organisms: Homo sapiens
Variants: A116N (reduced affinity to co-chaperone Hop in the presence of ATP analogue AMPPNP); T110I (wild-type affinity to co-chaperone Hop)
Cloning: Hsp90beta, Hsp90beta-delta, Hsp90 C-terminal domain (residue 546-724), Hsp90beta-MC (residue 546-724)
Names used: Hsp90

Bhattacharya, A.; Kurochkin, A.V.; Yip, G.N.; Zhang, Y.; Bertelsen, E.B.; Zuiderweg, E.R. Allostery in Hsp70 chaperones is transduced by subdomain rotations (2009), J. Mol. Biol., 388, 475-490.
Organisms: Thermus thermophilus
Cloning: nucleotide-binding domain (residue 1-381), 44 kDa
Purification: nucleotide-binding domain (residue 1-381), 44 kDa
Names used: DnaK; Hsp70 chaperone

Southworth, D.R.; Agard, D.A. Species-dependent ensembles of conserved conformational states define the Hsp90 chaperone ATPase cycle (2008), Mol. Cell, 32, 631-640.
Organisms: Escherichia coli, Homo sapiens, Saccharomyces cerevisiae
Variants: T22F (increased ATP hydrolysis rate) [Saccharomyces cerevisiae]
Names used: chaperone hsp90 [Escherichia coli, Saccharomyces cerevisiae]; chaperone Hsp90alpha [Homo sapiens]; chaperone Hsp90beta [Homo sapiens]; Hsc82 [Saccharomyces cerevisiae]; Hsp82 [Saccharomyces cerevisiae]; HtpG [Escherichia coli]

Xu, Z.; Page, R.C.; Gomes, M.M.; Kohli, E.; Nix, J.C.; Herr, A.B.; Patterson, C.; Misra, S. Structural basis of nucleotide exchange and client binding by the Hsp70 cochaperone Bag2 (2008), Nat. Struct. Mol. Biol., 15, 1309-1317.
Organisms: Homo sapiens
Crystal structure: Bag2-BNB-Hsc70-nucleotide-binding domain complex
Cloning: Hsc 70, Hsc70 nucleotide binding domain (residue 1-381)
Names used: Hsc70

Hessling, M.; Richter, K.; Buchner, J. Dissection of the ATP-induced conformational cycle of the molecular chaperone Hsp90 (2009), Nat. Struct. Mol. Biol., 16, 287-293.
Organisms: Saccharomyces cerevisiae
Substrates and products: ATP + H2O -> ADP + phosphate
Activators (+): Aha1 protein
Inhibitors (-): p23 protein; Sti1 protein
Variants: D61C (N domain); D61C/Q333C (C used to label with fluorescent dyes); Q385C (M domain)
Names used: chaperone hsp90

Bertelsen, E.B.; Chang, L.; Gestwicki, J.E.; Zuiderweg, E.R. Solution conformation of wild-type E. coli Hsp70 (DnaK) chaperone complexed with ADP and substrate (2009), Proc. Natl. Acad. Sci. USA, 106, 8471-8476.
Organisms: Escherichia coli
Variants: V210C (DnaK (residue 1-655), C used for spin labeling experiments)
Cloning: DnaK (residue 1-638, residue 1-605, residue 1-388)
Names used: DnaK

Nagy, M.; Wu, H.C.; Liu, Z.; Kedzierska-Mieszkowska, S.; Zolkiewski, M. Walker-A threonine couples nucleotide occupancy with the chaperone activity of the AAA+ ATPase ClpB (2009), Protein Sci., 18, 287-293.
Organisms: Escherichia coli
Substrates and products: ATP + H2O -> ADP + phosphate
Specific activity: mutation T213N or T612N produce a ca. 50% decrease in the ATPase activity, in mutant T213N/T612N the ATPase activity was approximately sevenfold lower than that of wild type ClpB, the ATPase of all ClpB variants is activated by soluble pseudosubstrates (casein and poly-lysine)
Variants: T213N (mutation in Walker A motif); T213N/T612N (mutations in Walker A motif); T612N (mutation in Walker A motif)
Subunits: homohexamer
Names used: ATPase ClpB

Neckers, L.; Mollapour, M.; Tsutsumi, S. The complex dance of the molecular chaperone Hsp90 (2009), Trends Biochem. Sci., 34, 223-226.
Organisms: Escherichia coli, Homo sapiens, Saccharomyces cerevisiae
Substrates and products: ATP + H2O -> ADP + phosphate [Escherichia coli, Homo sapiens, Saccharomyces cerevisiae]
Subunits: homodimer [Escherichia coli, Homo sapiens, Saccharomyces cerevisiae]
Names used: Hsp90 [Escherichia coli, Homo sapiens, Saccharomyces cerevisiae]; HtpG [Escherichia coli]

Wisniewska, M.; Karlberg, T.; Lehtioe, L.; Johansson, I.; Kotenyova, T.; Moche, M.; Schueler, H. Crystal structures of the ATPase domains of four human Hsp70 isoforms: HSPA1L/Hsp70-hom, HSPA2/Hsp70-2, HSPA6/Hsp70B, and HSPA5/BiP/GRP78 (2010), PLoS ONE, 5, e8625.
Organisms: Homo sapiens
Crystal structure: crystal structures of four human Hsp70 isoforms are presented: nucleotide binding domains NBDs of HSPA1L, HSPA2, HSPA5 and HSPA6. All four proteins crystallize in a closed cleft conformation, although a slight cleft opening through rotation of subdomain IIB is observed for the HSPA5-ADP complex. The structures presented support the view that the nucleotide binding domains of human Hsp70 function by conserved mechanisms and contribute little to isoform specificity, which instead is brought about by the substrate binding domains and by accessory proteins
Cloning: expressed in Escherichia coli
Names used: HSPA1L

Taldone, T.; Sun, W.; Chiosis, G. Discovery and development of heat shock protein 90 inhibitors (2009), Bioorg. Med. Chem., 17, 2225-2235.
Organisms: Homo sapiens, Saccharomyces cerevisiae
Substrates and products: ATP + H2O -> ADP + phosphate [Homo sapiens, Saccharomyces cerevisiae]
Inhibitors (-): (1aR,2Z,4E,6Z,14R,15aR)-8-chloro-6-([[(dimethylamino)acetyl]oxy]imino)-9,11-dihydroxy-14-methyl-1a,6,7,14,15,15a-hexahydro-12H-oxireno[e][2]benzoxacyclotetradecin-12-one [Homo sapiens, Saccharomyces cerevisiae]; (1aR,2Z,4E,6Z,14R,15aR)-8-chloro-9,11-dihydroxy-14-methyl-6-(methylimino)-1a,6,7,14,15,15a-hexahydro-12H-oxireno[e][2]benzoxacyclotetradecin-12-one [Homo sapiens, Saccharomyces cerevisiae]; (1aR,2Z,4E,6Z,14R,15aR)-8-chloro-9,11-dihydroxy-14-methyl-6-[[(piperidin-1-ylcarbonyl)oxy]imino]-1a,6,7,14,15,15a-hexahydro-12H-oxireno[e][2]benzoxacyclotetradecin-12-one [Homo sapiens, Saccharomyces cerevisiae]; (1aR,2Z,4E,6Z,14R,15aR)-8-chloro-9,11-dihydroxy-6-(hydroxyimino)-14-methyl-1a,6,7,14,15,15a-hexahydro-12H-oxireno[e][2]benzoxacyclotetradecin-12-one (KF25706) [Homo sapiens, Saccharomyces cerevisiae]; (3S)-14,16-dihydroxy-3-methyl-3,4,5,6,9,10,11,12-octahydro-1H-2-benzoxacyclotetradecine-1,7(8H)-dione [Homo sapiens, Saccharomyces cerevisiae]; (4E,6Z,8S,9S,10E,12S,13R,14S,16R)-19-[(4-[[4-(4-chlorophenyl)piperazin-1-yl]methyl]benzoyl)amino]-13-hydroxy-8,14-dimethoxy-4,10,12,16-tetramethyl-3,20,22-trioxo-2-azabicyclo[16.3.1]docosa-1(21),4,6,10,18-pentaen-9-yl carbamate [Homo sapiens, Saccharomyces cerevisiae]; (4E,6Z,8S,9S,10E,12S,13R,14S,16R)-19-[(4-[[benzyl(ethyl)amino]methyl]benzoyl)amino]-13-hydroxy-8,14-dimethoxy-4,10,12,16-tetramethyl-3,20,22-trioxo-2-azabicyclo[16.3.1]docosa-1(21),4,6,10,18-pentaen-9-yl carbamate [Homo sapiens, Saccharomyces cerevisiae]; (4E,6Z,8S,9S,10E,12S,13R,14S,16R)-9-(carbamoyloxy)-13,20,22-trihydroxy-8,14-dimethoxy-4,10,12,16-tetramethyl-3-oxo-N-(prop-2-en-1-yl)-2-azabicyclo[16.3.1]docosa-1(22),4,6,10,18,20-hexaen-19-aminium chloride (IPI-504) [Homo sapiens, Saccharomyces cerevisiae]; (4E,8S,9S,10E,12S,13R,14S,16R)-13,20-dihydroxy-8,14-dimethoxy-10,12,16-trimethyl-3-oxo-2-azabicyclo[16.3.1]docosa-1(22),4,10,18,20-pentaen-9-yl carbamate (KOSN1559) [Homo sapiens, Saccharomyces cerevisiae]; 17-(2-dimethylaminoethyl)amino-17-demethoxygeldanamycin [Homo sapiens, Saccharomyces cerevisiae]; 2,5-dichloro-N-[4-hydroxy-3-(2-hydroxynaphthalen-1-yl)phenyl]benzenesulfonamide [Homo sapiens, Saccharomyces cerevisiae]; 2-fluoro-8-[(6-iodo-1,3-benzodioxol-5-yl)methyl]-9-[3-(propan-2-ylamino)propyl]-9H-purin-6-amine (PU-DZ8) [Homo sapiens, Saccharomyces cerevisiae]; 2-[(E)-2-(2-hydroxy-3-methoxyphenyl)ethenyl]-3-(4-methoxyphenyl)quinazolin-4(3H)-one (micromolar inhibitor) [Homo sapiens, Saccharomyces cerevisiae]; 3-(5-chloro-2,4-dihydroxyphenyl)-N-ethyl-4-(4-methoxyphenyl)-1H-pyrazole-5-carboxamide (VER-49009) [Homo sapiens, Saccharomyces cerevisiae]; 3-[(E)-[2-[(2-amino-6-methylpyrimidin-4-yl)ethynyl]benzylidene]amino]-1,3-oxazolidin-2-one [Homo sapiens, Saccharomyces cerevisiae]; 4-(1,3-benzodioxol-5-yl)-3-(5-ethyl-2,4-dihydroxyphenyl)-1H-pyrazole-5-carboxylic acid (G3129) [Homo sapiens, Saccharomyces cerevisiae]; 4-chloro-6-(4-[4-[4-(methylsulfonyl)benzyl]piperazin-1-yl]-1H-pyrazol-3-yl)benzene-1,3-diol [Homo sapiens, Saccharomyces cerevisiae]; 4-chloro-6-(5-[[2-(morpholin-4-yl)ethyl]amino]-1,2-benzoxazol-3-yl)benzene-1,3-diol [Homo sapiens, Saccharomyces cerevisiae]; 4-chloro-6-[4-(2,3-dihydro-1,4-benzodioxin-6-yl)-5-methyl-1H-pyrazol-3-yl]benzene-1,3-diol (CCT072440) [Homo sapiens, Saccharomyces cerevisiae]; 4-ethyl-6-[4-(1H-imidazol-4-yl)-1H-pyrazol-3-yl]benzene-1,3-diol (G3130) [Homo sapiens, Saccharomyces cerevisiae]; 4-[4-(2,3-dihydro-1,4-benzodioxin-6-yl)-5-methyl-1H-pyrazol-3-yl]-6-ethylbenzene-1,3-diol (CCT08159/RBT0028535) [Homo sapiens, Saccharomyces cerevisiae]; 4-[4-(2-methyl-1,3-thiazol-4-yl)-5-(trifluoromethyl)-1,2-oxazol-3-yl]benzene-1,3-diol (micromolar inhibitor) [Homo sapiens, Saccharomyces cerevisiae]; 4-[4-(4-benzylpiperazin-1-yl)-1H-pyrazol-3-yl]-6-chlorobenzene-1,3-diol [Homo sapiens, Saccharomyces cerevisiae]; 4-[4-(diethylamino)phenyl]-5-[2,4-dihydroxy-5-(propan-2-yl)phenyl]-N-ethyl-1,2-oxazole-3-carboxamide [Homo sapiens, Saccharomyces cerevisiae]; 5-(5-chloro-2,4-dihydroxyphenyl)-N-ethyl-4-(4-methoxyphenyl)-1,2-oxazole-3-carboxamide (VER-50589) [Homo sapiens, Saccharomyces cerevisiae]
Inhibitors (-): 5-[2,4-dihydroxy-5-(propan-2-yl)phenyl]-N-ethyl-4-[4-(morpholin-4-yl)phenyl]-1,2-oxazole-3-carboxamide (VER-52296/NVP-AUY922) [Homo sapiens, Saccharomyces cerevisiae]; 6-chloro-9-[(4-methoxy-3,5-dimethylpyridin-2-yl)methyl]-9H-purin-2-amine [Homo sapiens, Saccharomyces cerevisiae]; 6-chloro-9-[(5-methoxy-4,6-dimethylpyridin-3-yl)methyl]-9H-purin-2-amine [Homo sapiens, Saccharomyces cerevisiae]; 8-(2-chloro-3,4,5-trimethoxybenzyl)-2-fluoro-9-(pent-4-yn-1-yl)-9H-purin-6-amine (PU24FCl) [Homo sapiens, Saccharomyces cerevisiae]; 8-[(2-iodo-5-methoxyphenyl)sulfanyl]-9-(pent-4-yn-1-yl)-9H-purin-6-amine [Homo sapiens, Saccharomyces cerevisiae]; 8-[(6-bromo-1,3-benzodioxol-5-yl)sulfanyl]-9-(pent-4-yn-1-yl)-9H-purin-6-amine (potent Hsp90 binder) [Homo sapiens, Saccharomyces cerevisiae]; 8-[(6-iodo-1,3-benzodioxol-5-yl)sulfanyl]-9-[3-(propan-2-ylamino)propyl]-9H-purin-6-amine (PU-H71) [Homo sapiens, Saccharomyces cerevisiae]; 8-[(7-chloro-1,3-benzothiazol-2-yl)sulfanyl]-9-[2-(cyclopropylamino)ethyl]-9H-purin-6-amine [Homo sapiens, Saccharomyces cerevisiae]; 8-[(7-chloro-1,3-benzothiazol-2-yl)sulfanyl]-9-[2-[(2,2-dimethylpropyl)amino]ethyl]-9H-purin-6-amine [Homo sapiens, Saccharomyces cerevisiae]; 9-butyl-8-(3,4,5-trimethoxybenzyl)-9H-purin-6-amine (PU3) [Homo sapiens, Saccharomyces cerevisiae]; 9-butyl-8-[(7-chloro-1,3-benzothiazol-2-yl)sulfanyl]-9H-purin-6-amine [Homo sapiens, Saccharomyces cerevisiae]; 9-[2-(tert-butylamino)ethyl]-8-[(2-iodo-5-methoxyphenyl)sulfanyl]-9H-purin-6-amine [Homo sapiens, Saccharomyces cerevisiae]; 9-[3-(tert-butylamino)propyl]-8-[(2-iodo-5-methoxyphenyl)sulfanyl]-9H-purin-6-amine [Homo sapiens, Saccharomyces cerevisiae]; cycloproparadicicol [Homo sapiens, Saccharomyces cerevisiae]; desmethoxy-geldanamycin [Homo sapiens, Saccharomyces cerevisiae]; diethyl (2-[6-amino-8-[(7-bromo[1,3]thiazolo[4,5-c]pyridin-2-yl)sulfanyl]-9H-purin-9-yl]ethyl)phosphonate [Homo sapiens, Saccharomyces cerevisiae]; diethyl (2-[6-amino-8-[(7-chloro-1,3-benzothiazol-2-yl)sulfanyl]-9H-purin-9-yl]ethyl)phosphonate [Homo sapiens, Saccharomyces cerevisiae]; diethyl (2-[6-amino-8-[(7-chloro[1,3]thiazolo[4,5-c]pyridin-2-yl)sulfanyl]-9H-purin-9-yl]ethyl)phosphonate [Homo sapiens, Saccharomyces cerevisiae]; geldanamycin [Homo sapiens, Saccharomyces cerevisiae]; N-(4-acetylphenyl)-3-(5-chloro-2,4-dihydroxyphenyl)-1H-pyrazole-4-carboxamide [Homo sapiens, Saccharomyces cerevisiae]; N-[4-(aminosulfonothioyl)benzyl]-3-(5-chloro-2,4-dihydroxyphenyl)-1H-pyrazole-4-carboxamide [Homo sapiens, Saccharomyces cerevisiae]; pochonin A (good inhibitor of Hsp90) [Homo sapiens, Saccharomyces cerevisiae]; pochonin D (nanomolar inhibitor) [Homo sapiens, Saccharomyces cerevisiae]; radamide [Homo sapiens, Saccharomyces cerevisiae]; radester [Homo sapiens, Saccharomyces cerevisiae]; radicicol (nanomolar inhibitor) [Homo sapiens, Saccharomyces cerevisiae]
Ki: 0.004 mM for 3-[(E)-[2-[(2-amino-6-methylpyrimidin-4-yl)ethynyl]benzylidene]amino]-1,3-oxazolidin-2-one (pH and temperature not specified in the publication) [Saccharomyces cerevisiae]
IC50: 0.000028 mM for 5-(5-chloro-2,4-dihydroxyphenyl)-N-ethyl-4-(4-methoxyphenyl)-1,2-oxazole-3-carboxamide (pH and temperature not specified in the publication) [Saccharomyces cerevisiae]; 0.000028 mM for diethyl (2-[6-amino-8-[(7-bromo[1,3]thiazolo[4,5-c]pyridin-2-yl)sulfanyl]-9H-purin-9-yl]ethyl)phosphonate (pH and temperature not specified in the publication) [Homo sapiens]; 0.00003 mM for diethyl (2-[6-amino-8-[(7-chloro[1,3]thiazolo[4,5-c]pyridin-2-yl)sulfanyl]-9H-purin-9-yl]ethyl)phosphonate (pH and temperature not specified in the publication) [Homo sapiens]; 0.00003 mM for diethyl (2-[6-amino-8-[(7-chloro-1,3-benzothiazol-2-yl)sulfanyl]-9H-purin-9-yl]ethyl)phosphonate (pH and temperature not specified in the publication) [Homo sapiens]; 0.000035 mM for 8-[(7-chloro-1,3-benzothiazol-2-yl)sulfanyl]-9-[2-[(2,2-dimethylpropyl)amino]ethyl]-9H-purin-6-amine (pH and temperature not specified in the publication) [Homo sapiens]; 0.00005 mM for 8-[(6-iodo-1,3-benzodioxol-5-yl)sulfanyl]-9-[3-(propan-2-ylamino)propyl]-9H-purin-6-amine (pH and temperature not specified in the publication) [Homo sapiens]; 0.00009 mM for 2-fluoro-8-[(6-iodo-1,3-benzodioxol-5-yl)methyl]-9-[3-(propan-2-ylamino)propyl]-9H-purin-6-amine (pH and temperature not specified in the publication) [Homo sapiens]; 0.00011 mM for 8-[(7-chloro-1,3-benzothiazol-2-yl)sulfanyl]-9-[2-(cyclopropylamino)ethyl]-9H-purin-6-amine (pH and temperature not specified in the publication) [Homo sapiens]; 0.00014 mM for 9-[3-(tert-butylamino)propyl]-8-[(2-iodo-5-methoxyphenyl)sulfanyl]-9H-purin-6-amine (pH and temperature not specified in the publication) [Homo sapiens]; 0.00018 mM for 9-butyl-8-[(7-chloro-1,3-benzothiazol-2-yl)sulfanyl]-9H-purin-6-amine (pH and temperature not specified in the publication) [Homo sapiens]; 0.0002 mM for 6-chloro-9-[(5-methoxy-4,6-dimethylpyridin-3-yl)methyl]-9H-purin-2-amine (pH and temperature not specified in the publication) [Homo sapiens]; 0.00028 mM for 8-[(2-iodo-5-methoxyphenyl)sulfanyl]-9-(pent-4-yn-1-yl)-9H-purin-6-amine (pH and temperature not specified in the publication) [Homo sapiens]; 0.0003 mM for 6-chloro-9-[(4-methoxy-3,5-dimethylpyridin-2-yl)methyl]-9H-purin-2-amine (pH and temperature not specified in the publication) [Homo sapiens]; 0.0003 mM for 8-[(6-bromo-1,3-benzodioxol-5-yl)sulfanyl]-9-(pent-4-yn-1-yl)-9H-purin-6-amine (pH and temperature not specified in the publication) [Homo sapiens]; 0.0006 mM for 4-[4-(4-benzylpiperazin-1-yl)-1H-pyrazol-3-yl]-6-chlorobenzene-1,3-diol (pH and temperature not specified in the publication) [Saccharomyces cerevisiae]; 0.0007 mM for 2,5-dichloro-N-[4-hydroxy-3-(2-hydroxynaphthalen-1-yl)phenyl]benzenesulfonamide (pH and temperature not specified in the publication) [Saccharomyces cerevisiae]; 0.00074 mM for 4-chloro-6-(4-[4-[4-(methylsulfonyl)benzyl]piperazin-1-yl]-1H-pyrazol-3-yl)benzene-1,3-diol (pH and temperature not specified in the publication) [Saccharomyces cerevisiae]; 0.001 mM for 4-chloro-6-[4-(2,3-dihydro-1,4-benzodioxin-6-yl)-5-methyl-1H-pyrazol-3-yl]benzene-1,3-diol (pH and temperature not specified in the publication) [Saccharomyces cerevisiae]; 0.001-0.002 mM for 9-butyl-8-(3,4,5-trimethoxybenzyl)-9H-purin-6-amine (pH and temperature not specified in the publication) [Homo sapiens]; 0.0046 mM for 8-(2-chloro-3,4,5-trimethoxybenzyl)-2-fluoro-9-(pent-4-yn-1-yl)-9H-purin-6-amine (pH and temperature not specified in the publication) [Homo sapiens]; 0.0089 mM for 4-[4-(2,3-dihydro-1,4-benzodioxin-6-yl)-5-methyl-1H-pyrazol-3-yl]-6-ethylbenzene-1,3-diol (pH and temperature not specified in the publication) [Saccharomyces cerevisiae]
Function: physiological function (Hsp90 functions in quality control in the cell. The enzyme does not participate in primary protein folding events, but rather its function is restricted to the posttranslational maturation and disposition of a relatively limited subset of conformationally labile client proteins (i.e. Her2, Raf-1, Akt, Cdk4, Polo-1 kinase, cMet, mutant B-Raf, mutant p53, AR, ER, Bcr-Abl, HIF-1 alpha, hTERT)) [Homo sapiens, Saccharomyces cerevisiae]
Localisation: cytoplasm [Homo sapiens, Saccharomyces cerevisiae]
Source tissue: HCT-116 cell [Homo sapiens]; MCF-7 cell [Homo sapiens]; MDA-MB-468 cell [Homo sapiens]; SK-BR-3 cell [Homo sapiens]
Subunits: homodimer [Homo sapiens, Saccharomyces cerevisiae]
Application: medicine (Hsp90 is a target for cancer therapy) [Homo sapiens]
Names used: heat shock protein 90 [Homo sapiens, Saccharomyces cerevisiae]; Hsp90 [Homo sapiens, Saccharomyces cerevisiae]

Janin, Y.L. ATPase inhibitors of heat-shock protein 90, second season (2010), Drug Discov. Today, 15, 342-353.
Organisms: Homo sapiens
Substrates and products: ATP + H2O -> ADP + phosphate
Inhibitors (-): (1aR,2Z,4E,6Z,14R)-8-chloro-9,11-dihydroxy-14-methyl-6-[[(piperidin-1-ylacetyl)oxy]imino]-1a,6,7,14,15,15a-hexahydro-12H-oxireno[e][2]benzoxacyclotetradecin-12-one; (1aS,2Z,15R,16aR)-9-chloro-10,12-dihydroxy-15-methyl-1a,15,16,16a-tetrahydro-1H-7,4-(metheno)cyclopropa[h][12,2,3,4]benzoxatriazacyclopentadecin-13(8H)-one; (1R)-2-(5-chloro-2,4-dihydroxybenzoyl)-N-ethyl-2,3-dihydro-1H-isoindole-1-carboxamide; (3R,5E,9E,11Z)-13-chloro-7,14,16-trihydroxy-3-methyl-11-[[(piperidin-1-ylacetyl)oxy]imino]-3,4,7,8,11,12-hexahydro-1H-2-benzoxacyclotetradecin-1-one; (4E,6Z,8S,9S,10E,12S,13R,14S,16R)-19-amino-13-hydroxy-8,14-dimethoxy-4,10,12,16-tetramethyl-3,20,22-trioxo-2-azabicyclo[16.3.1]docosa-1(21),4,6,10,18-pentaen-9-yl carbamate (IPI-493); (4E,6Z,8S,9S,10E,12S,13R,14S,16R)-20-chloro-13,19-dihydroxy-8,14-dimethoxy-4,10,12,16-tetramethyl-3-oxo-2-azabicyclo[16.3.1]docosa-1(21),4,6,10,18-pentaen-9-yl carbamate; (4E,6Z,8S,9S,10E,12S,13R,14S,16S,17R)-22-hydroxy-8,13,14,17-tetramethoxy-4,10,12,16,20-pentamethyl-3-oxo-2-azabicyclo[16.3.1]docosa-1(21),4,6,10,18-pentaen-9-yl carbamate; (5-[4-amino-6-[(2-methoxyphenyl)sulfanyl]-1,3,5-triazin-2-yl]-2,4-dichlorophenoxy)acetonitrile; (5E)-5-[(1-benzyl-1H-indol-3-yl)methylidene]-1-(2-fluorocyclohexyl)pyrimidine-2,4,6(1H,3H,5H)-trione; (5E,9E,11Z)-13-chloro-14,16-dihydroxy-11-[[(piperidin-1-ylacetyl)oxy]imino]-3,4,7,8,11,12-hexahydro-1H-2-benzoxacyclotetradecin-1-one; (5Z)-7-[4-fluoro-2-(pyridin-3-yl)phenyl]-5-(hydroxyimino)-4-methyl-5,6,7,8-tetrahydropyrido[4,3-d]pyrimidin-2-amine; (7R)-2-amino-7-[5-(6-methoxypyrazin-2-yl)-1,3-thiazol-4-yl]-4-methyl-7,8-dihydropyrido[4,3-d]pyrimidin-5(6H)-one; 1,3-dihydro-2H-isoindol-2-yl[2,4-dihydroxy-5-(propan-2-yl)phenyl]methanone; 1,3-dihydro-2H-isoindol-2-yl[6-hydroxy-3-(3-methylbenzyl)-1H-indazol-5-yl]methanone; 1-(3H-imidazo[4,5-c]pyridin-2-yl)-2,3-dihydro-5H-pyrrolo[2,1-a]isoindol-5-one; 1-(4-aminoquinazolin-6-yl)-3,6,6-trimethyl-1,5,6,7-tetrahydro-4H-indol-4-one; 1-(5-ethyl-2,4-dihydroxyphenyl)-5-(trifluoromethyl)-1,3-dihydro-2H-benzimidazol-2-one; 1-(6-amino-9H-purin-8-yl)-3,6,6-trimethyl-1,5,6,7-tetrahydro-4H-indazol-4-one; 1-[4-(2-[6-amino-8-[(7-bromo-2,3-dihydro-1,4-benzodioxin-6-yl)sulfanyl]-3H-purin-3-yl]ethyl)piperidin-1-yl]-2-hydroxy-2-methylpropan-1-one; 2'-methoxy-5-[4-(2-methoxyethyl)-4H-1,2,4-triazol-3-yl]-5'-(propan-2-yl)biphenyl-2,4-diol; 2,4-dihydroxy-5-[5-hydroxy-4-(2-methylphenyl)-4H-1,2,4-triazol-3-yl]-N-methyl-N-pentylbenzamide; 2,4-dihydroxy-5-[5-hydroxy-4-(2-methylphenyl)-4H-1,2,4-triazol-3-yl]-N-methyl-N-[2-(3-methylphenyl)ethyl]benzamide; 2,4-dihydroxy-N-methyl-N-(3-methylbenzyl)-5-[1-(2-methylphenyl)-1H-pyrazol-5-yl]benzamide; 2-(5-[3-[2,4-dihydroxy-5-(propan-2-yl)phenyl]-5-hydroxy-4H-1,2,4-triazol-4-yl]-1H-indol-1-yl)ethyl dihydrogen phosphate; 2-([3-[2-(dimethylamino)ethoxy]-4-methoxyphenyl]amino)-4-(3,6,6-trimethyl-4-oxo-4,5,6,7-tetrahydro-1H-indazol-1-yl)benzamide; 2-amino-4-chloro-8-[(4-methoxy-3,5-dimethylpyridin-2-yl)methyl]-5-propyl-7,8-dihydropteridin-6(5H)-one; 2-amino-4-methyl-7-[2-(phenylamino)phenyl]-7,8-dihydroquinazolin-5(6H)-one; 2-amino-4-[2,4-dichloro-5-[3-(pyrrolidin-1-yl)propoxy]phenyl]-N-ethylthieno[2,3-d]pyrimidine-6-carboxamide (NVP-BEP800/VER-82576); 2-amino-6-benzyl-4-(2,4-dichlorophenyl)-5,6-dihydro-7H-pyrrolo[3,4-d]pyrimidin-7-one; 2-amino-6-chloro-9-[(4-iodo-3,5-dimethylpyridin-2-yl)methyl]-7-[2-(1H-pyrrol-1-yl)ethyl]-7,9-dihydro-8H-purin-8-one; 2-amino-N-ethyl-5,6,7,8-tetrahydro-4H-cyclohepta[b]thiophene-3-carboxamide (SNX-7081, weak inhibitor); 2-bromo-4-(5-oxo-5,6,7,8-tetrahydronaphthalen-1-yl)benzonitrile; 2-chloro-6-(2,4-dichlorophenyl)-9H-purine; 2-chloro-N-[3-(5-ethyl-2,4-dihydroxyphenyl)-1H-pyrazol-4-yl]benzamide; 2-fluoro-6-(tetrahydro-2H-pyran-4-ylamino)-4-(2,3,6,6-tetramethyl-4-oxo-4,5,6,7-tetrahydro-1H-indol-1-yl)benzamide; 2-fluoro-8-[(6-iodo-1,3-benzodioxol-5-yl)methyl]-9-[3-(propan-2-ylamino)propyl]-9H-purin-6-amine; 2-[(2-methoxyethyl)amino]-4-(4-oxo-1,2,3,4-tetrahydro-9H-carbazol-9-yl)benzamide